MNXR135257: R03724

Reaction: AH2 + 7-dehydrodesmosterol = A + desmosterol
Not balanced or not checked.
Compounds:
- AH2 (MNXM1102421; seedM:cpd11610)
- 7-dehydrodesmosterol (MNXM941; chebi:27910), C27H42O, charge 0, SMILES CC(C)=CCC[C@@H](C)[C@H]1CC[C@H]2C3=CC=C4C[C@@H](O)CC[C@]4(C)[C@H]3CC[C@]12C
- A (MNXM35; chebi:13193), H4*, charge 0, SMILES [H][*]([H])([H])[H]
- desmosterol (MNXM730572; chebi:17737), C27H44O, charge 0, SMILES CC(C)=CCC[C@@H](C)[C@H]1CC[C@H]2[C@@H]3CC=C4C[C@@H](O)CC[C@]4(C)[C@H]3CC[C@]12C

The same reaction in each source database:
- ModelSEED rxn06464 (R03724): Desmosterol + A = 7-Dehydrodesmosterol + AH2
